SCAF1 (SR-related CTD-associated factor 1)
Signalling relations curated in SPIKE. Organism: Homo sapiens.

Interacts with: UBQLN4 (Y2H) [PMID 16713569]